Ligand: L-Lysine
Organism: Mus musculus

Receptors in cell-cell communication lists:
- Gprc6a (G protein-coupled receptor family C group 6 member A): listed by MEBOCOST; metabolite receptor
- Slc38a4 (Sodium-coupled neutral amino acid transporter 4): listed by MEBOCOST; metabolite transporter
- Slc7a1 (High affinity cationic amino acid transporter 1): listed by MEBOCOST; metabolite transporter
- Slc7a2 (Cationic amino acid transporter 2): listed by MEBOCOST; metabolite transporter
- Slc7a3 (Cationic amino acid transporter 3): listed by MEBOCOST; metabolite transporter